A mathematical model (Saccharomyces cerevisiae)

19. reaction19: eEF1A_GDP + eEF1B <=> eEF1A_GDP_eEF1B
   modifiers: eEF1A_GDP, eEF1B, eEF1A_GDP_eEF1B
   rate = compartment_1 * (k1 * species_35 * species_36 - k2 * species_37)
   with k1 = 1.17025e+06, k2 = 14.2912
   GO:0002182
20. reaction20: eEF1A_GDP_eEF1B <=> eEF1A_GTP + eEF1B
   modifiers: eEF1A_GDP_eEF1B, eEF1A_GTP, eEF1B
   rate = compartment_1 * (k1 * species_37 - k2 * species_38 * species_36)
   with k1 = 13.295, k2 = 4.33541e+07
   GO:0002182
21. reaction21: eEF1A_GTP + aa-tRNA <=> aa-tRNA_eEF1A_GTP
   modifiers: eEF1A_GTP, aa-tRNA, aa-tRNA_eEF1A_GTP
   rate = compartment_1 * (k1 * species_38 * species_39 - k2 * species_40)
   with k1 = 39591.9, k2 = 8.80234e-06
   GO:0002182
22. reaction24: eEF2_GDP <=> eEF2_GTP
   modifiers: eEF2_GDP, eEF2_GTP
   rate = compartment_1 * (k1 * species_41 - k2 * species_42)
   with k1 = 1.80542, k2 = 1.29513
   GO:0002182
23. reaction27: eEF3_GDP <=> eEF3_GTP
   modifiers: eEF3_GDP, eEF3_GTP
   rate = compartment_1 * (k1 * species_43 - k2 * species_44)
   with k1 = 93.5995, k2 = 43714.4
   GO:0002182
24. reaction22_1: aa-tRNA_eEF1A_GTP + 80S_1 <=> 80S_aa-tRNA_eEF1A_GTP_1
   modifiers: aa-tRNA_eEF1A_GTP, 80S_1, 80S_aa-tRNA_eEF1A_GTP_1
   rate = compartment_1 * (parameter_2 * species_40 * species_46 - parameter_3 * species_47)
   GO:0002182
25. reaction23_1: 80S_aa-tRNA_eEF1A_GTP_1 => 80S_aa-tRNA_1 + eEF1A_GDP
   modifier: 80S_aa-tRNA_eEF1A_GTP_1
   rate = compartment_1 * parameter_4 * species_47
   GO:0002182
26. reaction25_1: eEF2_GTP + 80S_aa-tRNA_1 <=> 80S_aa-tRNA_eEF2_GTP_1
   modifiers: eEF2_GTP, 80S_aa-tRNA_1, 80S_aa-tRNA_eEF2_GTP_1
   rate = compartment_1 * (parameter_5 * species_42 * species_48 - parameter_6 * species_49)
   GO:0002182
27. reaction26_1: 80S_aa-tRNA_eEF2_GTP_1 => 80S_tRNA_2 + eEF2_GDP
   modifiers: 80S_2, 80S_aa-tRNA_eEF1A_GTP_2, 80S_aa-tRNA_2, 80S_aa-tRNA_eEF2_GTP_2, 80S_tRNA_2, 80S_tRNA_eEF3_GTP_2, 80S_3, 80S_aa-tRNA_eEF1A_GTP_3, 80S_aa-tRNA_3, 80S_aa-tRNA_eEF2_GTP_3, 80S_tRNA_3, 80S_tRNA_eEF3_GTP_3, 80S_4, 80S_aa-tRNA_eEF1A_GTP_4, 80S_aa-tRNA_4, 80S_aa-tRNA_eEF2_GTP_4, 80S_tRNA_4, 80S_tRNA_eEF3_GTP_4, 80S_5, 80S_aa-tRNA_eEF1A_GTP_5, 80S_aa-tRNA_5, 80S_aa-tRNA_eEF2_GTP_5, 80S_tRNA_5, 80S_tRNA_eEF3_GTP_5, 80S_6, 80S_aa-tRNA_eEF1A_GTP_6, 80S_aa-tRNA_6, 80S_aa-tRNA_eEF2_GTP_6, 80S_tRNA_6, 80S_tRNA_eEF3_GTP_6, 80S_7, 80S_aa-tRNA_eEF1A_GTP_7, 80S_aa-tRNA_7, 80S_aa-tRNA_eEF2_GTP_7, 80S_tRNA_7, 80S_tRNA_eEF3_GTP_7, 80S_8, 80S_aa-tRNA_eEF1A_GTP_8, 80S_aa-tRNA_8, 80S_aa-tRNA_eEF2_GTP_8, 80S_tRNA_8, 80S_tRNA_eEF3_GTP_8, 80S_9, 80S_aa-tRNA_eEF1A_GTP_9, 80S_aa-tRNA_9, 80S_aa-tRNA_eEF2_GTP_9, 80S_tRNA_9, 80S_tRNA_eEF3_GTP_9, 80S_10, 80S_aa-tRNA_eEF1A_GTP_10, 80S_aa-tRNA_10, 80S_aa-tRNA_eEF2_GTP_10, 80S_tRNA_10, 80S_tRNA_eEF3_GTP_10, 80S_11, 80S_aa-tRNA_eEF1A_GTP_11, 80S_aa-tRNA_11, 80S_aa-tRNA_eEF2_GTP_11, 80S_tRNA_11, 80S_tRNA_eEF3_GTP_11, 80S_12, 80S_aa-tRNA_eEF1A_GTP_12, 80S_aa-tRNA_12, 80S_aa-tRNA_eEF2_GTP_12, 80S_tRNA_12, 80S_tRNA_eEF3_GTP_12, 80S_13, 80S_aa-tRNA_eEF1A_GTP_13, 80S_aa-tRNA_13, 80S_aa-tRNA_eEF2_GTP_13, 80S_tRNA_13, 80S_tRNA_eEF3_GTP_13, 80S_14, 80S_aa-tRNA_eEF1A_GTP_14, 80S_aa-tRNA_14, 80S_aa-tRNA_eEF2_GTP_14, 80S_tRNA_14, 80S_tRNA_eEF3_GTP_14, 80S_15, 80S_aa-tRNA_eEF1A_GTP_15, 80S_aa-tRNA_15, 80S_aa-tRNA_eEF2_GTP_15, 80S_tRNA_15, 80S_tRNA_eEF3_GTP_15, 80S_16, 80S_aa-tRNA_eEF1A_GTP_16, 80S_aa-tRNA_16, 80S_aa-tRNA_eEF2_GTP_16, 80S_tRNA_16, 80S_tRNA_eEF3_GTP_16, 80S_aa-tRNA_eEF2_GTP_1
   rate = compartment_1 * function_2(parameter_7, species_49, parameter_1, species_50, species_51, species_52, species_53, species_54, species_55, species_56, species_57, species_58, species_59, species_60, species_61, species_62, species_63, species_64, species_65, species_66, species_67, species_68, species_69, species_70, species_71, species_72, species_73, species_74, species_75, species_76, species_77, species_78, species_79, species_80, species_81, species_82, species_83, species_84, species_85, species_86, species_87, species_88, species_89, species_90, species_91, species_92, species_93, species_94, species_95, species_96, species_97, species_98, species_99, species_100, species_101, species_102, species_103, species_104, species_105, species_106, species_107, species_108, species_109, species_110, species_111, species_112, species_113, species_114, species_115, species_116, species_117, species_118, species_119, species_120, species_121, species_122, species_123, species_124, species_125, species_126, species_127, species_128, species_129, species_130, species_131, species_132, species_133, species_134, species_135, species_136, species_137, species_138, species_139)
   GO:0002182
28. reaction22_2: aa-tRNA_eEF1A_GTP + 80S_2 <=> 80S_aa-tRNA_eEF1A_GTP_2
   modifiers: aa-tRNA_eEF1A_GTP, 80S_2, 80S_aa-tRNA_eEF1A_GTP_2
   rate = compartment_1 * (parameter_2 * species_40 * species_50 - parameter_3 * species_51)
   GO:0002182
29. reaction23_2: 80S_aa-tRNA_eEF1A_GTP_2 => 80S_aa-tRNA_2 + eEF1A_GDP
   modifier: 80S_aa-tRNA_eEF1A_GTP_2
   rate = compartment_1 * parameter_4 * species_51
   GO:0002182
30. reaction25_2: eEF2_GTP + 80S_aa-tRNA_2 <=> 80S_aa-tRNA_eEF2_GTP_2
   modifiers: eEF2_GTP, 80S_aa-tRNA_2, 80S_aa-tRNA_eEF2_GTP_2
   rate = compartment_1 * (parameter_5 * species_42 * species_52 - parameter_6 * species_53)
   GO:0002182
31. reaction26_2: 80S_aa-tRNA_eEF2_GTP_2 => 80S_tRNA_3 + eEF2_GDP
   modifiers: 80S_3, 80S_aa-tRNA_eEF1A_GTP_3, 80S_aa-tRNA_3, 80S_aa-tRNA_eEF2_GTP_3, 80S_tRNA_3, 80S_tRNA_eEF3_GTP_3, 80S_4, 80S_aa-tRNA_eEF1A_GTP_4, 80S_aa-tRNA_4, 80S_aa-tRNA_eEF2_GTP_4, 80S_tRNA_4, 80S_tRNA_eEF3_GTP_4, 80S_5, 80S_aa-tRNA_eEF1A_GTP_5, 80S_aa-tRNA_5, 80S_aa-tRNA_eEF2_GTP_5, 80S_tRNA_5, 80S_tRNA_eEF3_GTP_5, 80S_6, 80S_aa-tRNA_eEF1A_GTP_6, 80S_aa-tRNA_6, 80S_aa-tRNA_eEF2_GTP_6, 80S_tRNA_6, 80S_tRNA_eEF3_GTP_6, 80S_7, 80S_aa-tRNA_eEF1A_GTP_7, 80S_aa-tRNA_7, 80S_aa-tRNA_eEF2_GTP_7, 80S_tRNA_7, 80S_tRNA_eEF3_GTP_7, 80S_8, 80S_aa-tRNA_eEF1A_GTP_8, 80S_aa-tRNA_8, 80S_aa-tRNA_eEF2_GTP_8, 80S_tRNA_8, 80S_tRNA_eEF3_GTP_8, 80S_9, 80S_aa-tRNA_eEF1A_GTP_9, 80S_aa-tRNA_9, 80S_aa-tRNA_eEF2_GTP_9, 80S_tRNA_9, 80S_tRNA_eEF3_GTP_9, 80S_10, 80S_aa-tRNA_eEF1A_GTP_10, 80S_aa-tRNA_10, 80S_aa-tRNA_eEF2_GTP_10, 80S_tRNA_10, 80S_tRNA_eEF3_GTP_10, 80S_11, 80S_aa-tRNA_eEF1A_GTP_11, 80S_aa-tRNA_11, 80S_aa-tRNA_eEF2_GTP_11, 80S_tRNA_11, 80S_tRNA_eEF3_GTP_11, 80S_12, 80S_aa-tRNA_eEF1A_GTP_12, 80S_aa-tRNA_12, 80S_aa-tRNA_eEF2_GTP_12, 80S_tRNA_12, 80S_tRNA_eEF3_GTP_12, 80S_13, 80S_aa-tRNA_eEF1A_GTP_13, 80S_aa-tRNA_13, 80S_aa-tRNA_eEF2_GTP_13, 80S_tRNA_13, 80S_tRNA_eEF3_GTP_13, 80S_14, 80S_aa-tRNA_eEF1A_GTP_14, 80S_aa-tRNA_14, 80S_aa-tRNA_eEF2_GTP_14, 80S_tRNA_14, 80S_tRNA_eEF3_GTP_14, 80S_15, 80S_aa-tRNA_eEF1A_GTP_15, 80S_aa-tRNA_15, 80S_aa-tRNA_eEF2_GTP_15, 80S_tRNA_15, 80S_tRNA_eEF3_GTP_15, 80S_16, 80S_aa-tRNA_eEF1A_GTP_16, 80S_aa-tRNA_16, 80S_aa-tRNA_eEF2_GTP_16, 80S_tRNA_16, 80S_tRNA_eEF3_GTP_16, 80S_17, 80S_aa-tRNA_eEF1A_GTP_17, 80S_aa-tRNA_17, 80S_aa-tRNA_eEF2_GTP_17, 80S_tRNA_17, 80S_tRNA_eEF3_GTP_17, 80S_aa-tRNA_eEF2_GTP_2
   rate = compartment_1 * function_2(parameter_7, species_53, parameter_1, species_56, species_57, species_58, species_59, species_60, species_61, species_62, species_63, species_64, species_65, species_66, species_67, species_68, species_69, species_70, species_71, species_72, species_73, species_74, species_75, species_76, species_77, species_78, species_79, species_80, species_81, species_82, species_83, species_84, species_85, species_86, species_87, species_88, species_89, species_90, species_91, species_92, species_93, species_94, species_95, species_96, species_97, species_98, species_99, species_100, species_101, species_102, species_103, species_104, species_105, species_106, species_107, species_108, species_109, species_110, species_111, species_112, species_113, species_114, species_115, species_116, species_117, species_118, species_119, species_120, species_121, species_122, species_123, species_124, species_125, species_126, species_127, species_128, species_129, species_130, species_131, species_132, species_133, species_134, species_135, species_136, species_137, species_138, species_139, species_140, species_141, species_142, species_143, species_144, species_145)
   GO:0002182
32. reaction28_2: 80S_tRNA_2 + eEF3_GTP => 80S_tRNA_eEF3_GTP_2
   modifiers: 80S_tRNA_2, eEF3_GTP
   rate = compartment_1 * parameter_8 * species_54 * species_44
   GO:0002182
33. reaction29_2: 80S_tRNA_eEF3_GTP_2 => 80S_2 + eEF3_GDP + tRNA
   modifier: 80S_tRNA_eEF3_GTP_2
   rate = compartment_1 * parameter_9 * species_55
   GO:0002182
34. reaction22_3: aa-tRNA_eEF1A_GTP + 80S_3 <=> 80S_aa-tRNA_eEF1A_GTP_3
   modifiers: aa-tRNA_eEF1A_GTP, 80S_3, 80S_aa-tRNA_eEF1A_GTP_3
   rate = compartment_1 * (parameter_2 * species_40 * species_56 - parameter_3 * species_57)
   GO:0002182
35. reaction23_3: 80S_aa-tRNA_eEF1A_GTP_3 => 80S_aa-tRNA_3 + eEF1A_GDP
   modifier: 80S_aa-tRNA_eEF1A_GTP_3
   rate = compartment_1 * parameter_4 * species_57
   GO:0002182
36. reaction25_3: eEF2_GTP + 80S_aa-tRNA_3 <=> 80S_aa-tRNA_eEF2_GTP_3
   modifiers: eEF2_GTP, 80S_aa-tRNA_3, 80S_aa-tRNA_eEF2_GTP_3
   rate = compartment_1 * (parameter_5 * species_42 * species_58 - parameter_6 * species_59)
   GO:0002182
37. reaction26_3: 80S_aa-tRNA_eEF2_GTP_3 => 80S_tRNA_4 + eEF2_GDP
   modifiers: 80S_4, 80S_aa-tRNA_eEF1A_GTP_4, 80S_aa-tRNA_4, 80S_aa-tRNA_eEF2_GTP_4, 80S_tRNA_4, 80S_tRNA_eEF3_GTP_4, 80S_5, 80S_aa-tRNA_eEF1A_GTP_5, 80S_aa-tRNA_5, 80S_aa-tRNA_eEF2_GTP_5, 80S_tRNA_5, 80S_tRNA_eEF3_GTP_5, 80S_6, 80S_aa-tRNA_eEF1A_GTP_6, 80S_aa-tRNA_6, 80S_aa-tRNA_eEF2_GTP_6, 80S_tRNA_6, 80S_tRNA_eEF3_GTP_6, 80S_7, 80S_aa-tRNA_eEF1A_GTP_7, 80S_aa-tRNA_7, 80S_aa-tRNA_eEF2_GTP_7, 80S_tRNA_7, 80S_tRNA_eEF3_GTP_7, 80S_8, 80S_aa-tRNA_eEF1A_GTP_8, 80S_aa-tRNA_8, 80S_aa-tRNA_eEF2_GTP_8, 80S_tRNA_8, 80S_tRNA_eEF3_GTP_8, 80S_9, 80S_aa-tRNA_eEF1A_GTP_9, 80S_aa-tRNA_9, 80S_aa-tRNA_eEF2_GTP_9, 80S_tRNA_9, 80S_tRNA_eEF3_GTP_9, 80S_10, 80S_aa-tRNA_eEF1A_GTP_10, 80S_aa-tRNA_10, 80S_aa-tRNA_eEF2_GTP_10, 80S_tRNA_10, 80S_tRNA_eEF3_GTP_10, 80S_11, 80S_aa-tRNA_eEF1A_GTP_11, 80S_aa-tRNA_11, 80S_aa-tRNA_eEF2_GTP_11, 80S_tRNA_11, 80S_tRNA_eEF3_GTP_11, 80S_12, 80S_aa-tRNA_eEF1A_GTP_12, 80S_aa-tRNA_12, 80S_aa-tRNA_eEF2_GTP_12, 80S_tRNA_12, 80S_tRNA_eEF3_GTP_12, 80S_13, 80S_aa-tRNA_eEF1A_GTP_13, 80S_aa-tRNA_13, 80S_aa-tRNA_eEF2_GTP_13, 80S_tRNA_13, 80S_tRNA_eEF3_GTP_13, 80S_14, 80S_aa-tRNA_eEF1A_GTP_14, 80S_aa-tRNA_14, 80S_aa-tRNA_eEF2_GTP_14, 80S_tRNA_14, 80S_tRNA_eEF3_GTP_14, 80S_15, 80S_aa-tRNA_eEF1A_GTP_15, 80S_aa-tRNA_15, 80S_aa-tRNA_eEF2_GTP_15, 80S_tRNA_15, 80S_tRNA_eEF3_GTP_15, 80S_16, 80S_aa-tRNA_eEF1A_GTP_16, 80S_aa-tRNA_16, 80S_aa-tRNA_eEF2_GTP_16, 80S_tRNA_16, 80S_tRNA_eEF3_GTP_16, 80S_17, 80S_aa-tRNA_eEF1A_GTP_17, 80S_aa-tRNA_17, 80S_aa-tRNA_eEF2_GTP_17, 80S_tRNA_17, 80S_tRNA_eEF3_GTP_17, 80S_18, 80S_aa-tRNA_eEF1A_GTP_18, 80S_aa-tRNA_18, 80S_aa-tRNA_eEF2_GTP_18, 80S_tRNA_18, 80S_tRNA_eEF3_GTP_18, 80S_aa-tRNA_eEF2_GTP_3
   rate = compartment_1 * function_2(parameter_7, species_59, parameter_1, species_62, species_63, species_64, species_65, species_66, species_67, species_68, species_69, species_70, species_71, species_72, species_73, species_74, species_75, species_76, species_77, species_78, species_79, species_80, species_81, species_82, species_83, species_84, species_85, species_86, species_87, species_88, species_89, species_90, species_91, species_92, species_93, species_94, species_95, species_96, species_97, species_98, species_99, species_100, species_101, species_102, species_103, species_104, species_105, species_106, species_107, species_108, species_109, species_110, species_111, species_112, species_113, species_114, species_115, species_116, species_117, species_118, species_119, species_120, species_121, species_122, species_123, species_124, species_125, species_126, species_127, species_128, species_129, species_130, species_131, species_132, species_133, species_134, species_135, species_136, species_137, species_138, species_139, species_140, species_141, species_142, species_143, species_144, species_145, species_146, species_147, species_148, species_149, species_150, species_151)
   GO:0002182
38. reaction28_3: 80S_tRNA_3 + eEF3_GTP => 80S_tRNA_eEF3_GTP_3
   modifiers: 80S_tRNA_3, eEF3_GTP
   rate = compartment_1 * parameter_8 * species_60 * species_44
   GO:0002182
39. reaction29_3: 80S_tRNA_eEF3_GTP_3 => 80S_3 + eEF3_GDP + tRNA
   modifier: 80S_tRNA_eEF3_GTP_3
   rate = compartment_1 * parameter_9 * species_61
   GO:0002182
40. reaction22_4: aa-tRNA_eEF1A_GTP + 80S_4 <=> 80S_aa-tRNA_eEF1A_GTP_4
   modifiers: aa-tRNA_eEF1A_GTP, 80S_4, 80S_aa-tRNA_eEF1A_GTP_4
   rate = compartment_1 * (parameter_2 * species_40 * species_62 - parameter_3 * species_63)
   GO:0002182
41. reaction23_4: 80S_aa-tRNA_eEF1A_GTP_4 => 80S_aa-tRNA_4 + eEF1A_GDP
   modifier: 80S_aa-tRNA_eEF1A_GTP_4
   rate = compartment_1 * parameter_4 * species_63
   GO:0002182
42. reaction25_4: eEF2_GTP + 80S_aa-tRNA_4 <=> 80S_aa-tRNA_eEF2_GTP_4
   modifiers: eEF2_GTP, 80S_aa-tRNA_4, 80S_aa-tRNA_eEF2_GTP_4
   rate = compartment_1 * (parameter_5 * species_42 * species_64 - parameter_6 * species_65)
   GO:0002182
43. reaction26_4: 80S_aa-tRNA_eEF2_GTP_4 => 80S_tRNA_5 + eEF2_GDP
   modifiers: 80S_5, 80S_aa-tRNA_eEF1A_GTP_5, 80S_aa-tRNA_5, 80S_aa-tRNA_eEF2_GTP_5, 80S_tRNA_5, 80S_tRNA_eEF3_GTP_5, 80S_6, 80S_aa-tRNA_eEF1A_GTP_6, 80S_aa-tRNA_6, 80S_aa-tRNA_eEF2_GTP_6, 80S_tRNA_6, 80S_tRNA_eEF3_GTP_6, 80S_7, 80S_aa-tRNA_eEF1A_GTP_7, 80S_aa-tRNA_7, 80S_aa-tRNA_eEF2_GTP_7, 80S_tRNA_7, 80S_tRNA_eEF3_GTP_7, 80S_8, 80S_aa-tRNA_eEF1A_GTP_8, 80S_aa-tRNA_8, 80S_aa-tRNA_eEF2_GTP_8, 80S_tRNA_8, 80S_tRNA_eEF3_GTP_8, 80S_9, 80S_aa-tRNA_eEF1A_GTP_9, 80S_aa-tRNA_9, 80S_aa-tRNA_eEF2_GTP_9, 80S_tRNA_9, 80S_tRNA_eEF3_GTP_9, 80S_10, 80S_aa-tRNA_eEF1A_GTP_10, 80S_aa-tRNA_10, 80S_aa-tRNA_eEF2_GTP_10, 80S_tRNA_10, 80S_tRNA_eEF3_GTP_10, 80S_11, 80S_aa-tRNA_eEF1A_GTP_11, 80S_aa-tRNA_11, 80S_aa-tRNA_eEF2_GTP_11, 80S_tRNA_11, 80S_tRNA_eEF3_GTP_11, 80S_12, 80S_aa-tRNA_eEF1A_GTP_12, 80S_aa-tRNA_12, 80S_aa-tRNA_eEF2_GTP_12, 80S_tRNA_12, 80S_tRNA_eEF3_GTP_12, 80S_13, 80S_aa-tRNA_eEF1A_GTP_13, 80S_aa-tRNA_13, 80S_aa-tRNA_eEF2_GTP_13, 80S_tRNA_13, 80S_tRNA_eEF3_GTP_13, 80S_14, 80S_aa-tRNA_eEF1A_GTP_14, 80S_aa-tRNA_14, 80S_aa-tRNA_eEF2_GTP_14, 80S_tRNA_14, 80S_tRNA_eEF3_GTP_14, 80S_15, 80S_aa-tRNA_eEF1A_GTP_15, 80S_aa-tRNA_15, 80S_aa-tRNA_eEF2_GTP_15, 80S_tRNA_15, 80S_tRNA_eEF3_GTP_15, 80S_16, 80S_aa-tRNA_eEF1A_GTP_16, 80S_aa-tRNA_16, 80S_aa-tRNA_eEF2_GTP_16, 80S_tRNA_16, 80S_tRNA_eEF3_GTP_16, 80S_17, 80S_aa-tRNA_eEF1A_GTP_17, 80S_aa-tRNA_17, 80S_aa-tRNA_eEF2_GTP_17, 80S_tRNA_17, 80S_tRNA_eEF3_GTP_17, 80S_18, 80S_aa-tRNA_eEF1A_GTP_18, 80S_aa-tRNA_18, 80S_aa-tRNA_eEF2_GTP_18, 80S_tRNA_18, 80S_tRNA_eEF3_GTP_18, 80S_19, 80S_aa-tRNA_eEF1A_GTP_19, 80S_aa-tRNA_19, 80S_aa-tRNA_eEF2_GTP_19, 80S_tRNA_19, 80S_tRNA_eEF3_GTP_19, 80S_aa-tRNA_eEF2_GTP_4
   rate = compartment_1 * function_2(parameter_7, species_65, parameter_1, species_68, species_69, species_70, species_71, species_72, species_73, species_74, species_75, species_76, species_77, species_78, species_79, species_80, species_81, species_82, species_83, species_84, species_85, species_86, species_87, species_88, species_89, species_90, species_91, species_92, species_93, species_94, species_95, species_96, species_97, species_98, species_99, species_100, species_101, species_102, species_103, species_104, species_105, species_106, species_107, species_108, species_109, species_110, species_111, species_112, species_113, species_114, species_115, species_116, species_117, species_118, species_119, species_120, species_121, species_122, species_123, species_124, species_125, species_126, species_127, species_128, species_129, species_130, species_131, species_132, species_133, species_134, species_135, species_136, species_137, species_138, species_139, species_140, species_141, species_142, species_143, species_144, species_145, species_146, species_147, species_148, species_149, species_150, species_151, species_152, species_153, species_154, species_155, species_156, species_157)
   GO:0002182
44. reaction28_4: 80S_tRNA_4 + eEF3_GTP => 80S_tRNA_eEF3_GTP_4
   modifiers: 80S_tRNA_4, eEF3_GTP
   rate = compartment_1 * parameter_8 * species_66 * species_44
   GO:0002182
45. reaction29_4: 80S_tRNA_eEF3_GTP_4 => 80S_4 + eEF3_GDP + tRNA
   modifier: 80S_tRNA_eEF3_GTP_4
   rate = compartment_1 * parameter_9 * species_67
   GO:0002182
46. reaction22_5: aa-tRNA_eEF1A_GTP + 80S_5 <=> 80S_aa-tRNA_eEF1A_GTP_5
   modifiers: aa-tRNA_eEF1A_GTP, 80S_5, 80S_aa-tRNA_eEF1A_GTP_5
   rate = compartment_1 * (parameter_2 * species_40 * species_68 - parameter_3 * species_69)
   GO:0002182
47. reaction23_5: 80S_aa-tRNA_eEF1A_GTP_5 => 80S_aa-tRNA_5 + eEF1A_GDP
   modifier: 80S_aa-tRNA_eEF1A_GTP_5
   rate = compartment_1 * parameter_4 * species_69
   GO:0002182
48. reaction25_5: eEF2_GTP + 80S_aa-tRNA_5 <=> 80S_aa-tRNA_eEF2_GTP_5
   modifiers: eEF2_GTP, 80S_aa-tRNA_5, 80S_aa-tRNA_eEF2_GTP_5
   rate = compartment_1 * (parameter_5 * species_42 * species_70 - parameter_6 * species_71)
   GO:0002182
49. reaction26_5: 80S_aa-tRNA_eEF2_GTP_5 => 80S_tRNA_6 + eEF2_GDP
   modifiers: 80S_6, 80S_aa-tRNA_eEF1A_GTP_6, 80S_aa-tRNA_6, 80S_aa-tRNA_eEF2_GTP_6, 80S_tRNA_6, 80S_tRNA_eEF3_GTP_6, 80S_7, 80S_aa-tRNA_eEF1A_GTP_7, 80S_aa-tRNA_7, 80S_aa-tRNA_eEF2_GTP_7, 80S_tRNA_7, 80S_tRNA_eEF3_GTP_7, 80S_8, 80S_aa-tRNA_eEF1A_GTP_8, 80S_aa-tRNA_8, 80S_aa-tRNA_eEF2_GTP_8, 80S_tRNA_8, 80S_tRNA_eEF3_GTP_8, 80S_9, 80S_aa-tRNA_eEF1A_GTP_9, 80S_aa-tRNA_9, 80S_aa-tRNA_eEF2_GTP_9, 80S_tRNA_9, 80S_tRNA_eEF3_GTP_9, 80S_10, 80S_aa-tRNA_eEF1A_GTP_10, 80S_aa-tRNA_10, 80S_aa-tRNA_eEF2_GTP_10, 80S_tRNA_10, 80S_tRNA_eEF3_GTP_10, 80S_11, 80S_aa-tRNA_eEF1A_GTP_11, 80S_aa-tRNA_11, 80S_aa-tRNA_eEF2_GTP_11, 80S_tRNA_11, 80S_tRNA_eEF3_GTP_11, 80S_12, 80S_aa-tRNA_eEF1A_GTP_12, 80S_aa-tRNA_12, 80S_aa-tRNA_eEF2_GTP_12, 80S_tRNA_12, 80S_tRNA_eEF3_GTP_12, 80S_13, 80S_aa-tRNA_eEF1A_GTP_13, 80S_aa-tRNA_13, 80S_aa-tRNA_eEF2_GTP_13, 80S_tRNA_13, 80S_tRNA_eEF3_GTP_13, 80S_14, 80S_aa-tRNA_eEF1A_GTP_14, 80S_aa-tRNA_14, 80S_aa-tRNA_eEF2_GTP_14, 80S_tRNA_14, 80S_tRNA_eEF3_GTP_14, 80S_15, 80S_aa-tRNA_eEF1A_GTP_15, 80S_aa-tRNA_15, 80S_aa-tRNA_eEF2_GTP_15, 80S_tRNA_15, 80S_tRNA_eEF3_GTP_15, 80S_16, 80S_aa-tRNA_eEF1A_GTP_16, 80S_aa-tRNA_16, 80S_aa-tRNA_eEF2_GTP_16, 80S_tRNA_16, 80S_tRNA_eEF3_GTP_16, 80S_17, 80S_aa-tRNA_eEF1A_GTP_17, 80S_aa-tRNA_17, 80S_aa-tRNA_eEF2_GTP_17, 80S_tRNA_17, 80S_tRNA_eEF3_GTP_17, 80S_18, 80S_aa-tRNA_eEF1A_GTP_18, 80S_aa-tRNA_18, 80S_aa-tRNA_eEF2_GTP_18, 80S_tRNA_18, 80S_tRNA_eEF3_GTP_18, 80S_19, 80S_aa-tRNA_eEF1A_GTP_19, 80S_aa-tRNA_19, 80S_aa-tRNA_eEF2_GTP_19, 80S_tRNA_19, 80S_tRNA_eEF3_GTP_19, 80S_20, 80S_tRNA_20, 80S_tRNA_eEF3_GTP_20, 80S_aa-tRNA_eEF2_GTP_5
   rate = compartment_1 * function_3(parameter_7, species_71, parameter_1, species_74, species_75, species_76, species_77, species_78, species_79, species_80, species_81, species_82, species_83, species_84, species_85, species_86, species_87, species_88, species_89, species_90, species_91, species_92, species_93, species_94, species_95, species_96, species_97, species_98, species_99, species_100, species_101, species_102, species_103, species_104, species_105, species_106, species_107, species_108, species_109, species_110, species_111, species_112, species_113, species_114, species_115, species_116, species_117, species_118, species_119, species_120, species_121, species_122, species_123, species_124, species_125, species_126, species_127, species_128, species_129, species_130, species_131, species_132, species_133, species_134, species_135, species_136, species_137, species_138, species_139, species_140, species_141, species_142, species_143, species_144, species_145, species_146, species_147, species_148, species_149, species_150, species_151, species_152, species_153, species_154, species_155, species_156, species_157, species_158, species_159, species_160)
   GO:0002182
50. reaction28_5: 80S_tRNA_5 + eEF3_GTP => 80S_tRNA_eEF3_GTP_5
   modifiers: 80S_tRNA_5, eEF3_GTP
   rate = compartment_1 * parameter_8 * species_72 * species_44
   GO:0002182
51. reaction29_5: 80S_tRNA_eEF3_GTP_5 => 80S_5 + eEF3_GDP + tRNA
   modifier: 80S_tRNA_eEF3_GTP_5
   rate = compartment_1 * parameter_9 * species_73
   GO:0002182
52. reaction22_6: aa-tRNA_eEF1A_GTP + 80S_6 <=> 80S_aa-tRNA_eEF1A_GTP_6
   modifiers: aa-tRNA_eEF1A_GTP, 80S_6, 80S_aa-tRNA_eEF1A_GTP_6
   rate = compartment_1 * (parameter_2 * species_40 * species_74 - parameter_3 * species_75)
   GO:0002182
53. reaction23_6: 80S_aa-tRNA_eEF1A_GTP_6 => 80S_aa-tRNA_6 + eEF1A_GDP
   modifier: 80S_aa-tRNA_eEF1A_GTP_6
   rate = compartment_1 * parameter_4 * species_75
   GO:0002182
54. reaction25_6: eEF2_GTP + 80S_aa-tRNA_6 <=> 80S_aa-tRNA_eEF2_GTP_6
   modifiers: eEF2_GTP, 80S_aa-tRNA_6, 80S_aa-tRNA_eEF2_GTP_6
   rate = compartment_1 * (parameter_5 * species_42 * species_76 - parameter_6 * species_77)
   GO:0002182
55. reaction26_6: 80S_aa-tRNA_eEF2_GTP_6 => 80S_tRNA_7 + eEF2_GDP
   modifier: 80S_aa-tRNA_eEF2_GTP_6
   rate = compartment_1 * parameter_7 * species_77
   GO:0002182
56. reaction28_6: 80S_tRNA_6 + eEF3_GTP => 80S_tRNA_eEF3_GTP_6
   modifiers: 80S_tRNA_6, eEF3_GTP
   rate = compartment_1 * parameter_8 * species_78 * species_44
   GO:0002182
57. reaction29_6: 80S_tRNA_eEF3_GTP_6 => 80S_6 + eEF3_GDP + tRNA
   modifier: 80S_tRNA_eEF3_GTP_6
   rate = compartment_1 * parameter_9 * species_79
   GO:0002182
58. reaction22_7: aa-tRNA_eEF1A_GTP + 80S_7 <=> 80S_aa-tRNA_eEF1A_GTP_7
   modifiers: aa-tRNA_eEF1A_GTP, 80S_7, 80S_aa-tRNA_eEF1A_GTP_7
   rate = compartment_1 * (parameter_2 * species_40 * species_80 - parameter_3 * species_81)
   GO:0002182
59. reaction23_7: 80S_aa-tRNA_eEF1A_GTP_7 => 80S_aa-tRNA_7 + eEF1A_GDP
   modifier: 80S_aa-tRNA_eEF1A_GTP_7
   rate = compartment_1 * parameter_4 * species_81
   GO:0002182
60. reaction25_7: eEF2_GTP + 80S_aa-tRNA_7 <=> 80S_aa-tRNA_eEF2_GTP_7
   modifiers: eEF2_GTP, 80S_aa-tRNA_7, 80S_aa-tRNA_eEF2_GTP_7
   rate = compartment_1 * (parameter_5 * species_42 * species_82 - parameter_6 * species_83)
   GO:0002182

This is Firczuk2013 - Eukaryotic mRNA translation machinery (BioModels BIOMD0000000457).

Organism: Saccharomyces cerevisiae
Publication: PMID 23340841
Annotated as: GO:0006412

Firczuk2013 - Eukaryotic mRNA translation machinery
This is a model of Saccharomyces cerevisiae mRNA translation which includes the initiation, elongation and termination phases. The model is for 20 condon mRNAs. The building of a multi-factor complex in initiation and also the different processes in elongation and termination are modelled in detail. The model takes into account that ribosomes cover more than one codon of mRNA so that the movement of ribosomes are effectively blocked by other ribosomes several codons downstream. It is assumed that 15 codons are occupied by each ribosome. This blocking effect is considered in reaction R18 in initiation and also reaction R26, the reaction where translocation of ribosomes takes place in elongation. The kinetic functions of these two reactions are based on MacDonald et al. 1968 and Heinrich & Rapaport 1980. All other kinetic functions follow mass-action kinetics. The concentrations of transfer RNA species (Met-tRNA, aa-tRNA and tRNA in the model) are kept constant, while the other species' concentrations can change in the course of the simulation. The model describes the translation of a short mRNA with 20 codons. Therefore, all reactions in the elongation cycle (R22, R23, R25, R26, R28 and R29) and the corresponding species are replicated accordingly to model the species with ribosomes bound at different positions. In summary, the model contains 165 different species and 141 reactions.
The value of the 56 rate constant parameters were estimated by fitting the model against a series of experimental data consisting of modulation of the various translation factors (Figures 2, 3 and S3). Overall the parameter estimation was carried out over 212 different data points (steady states).
This model is described in the article:
An in vivo control map for the eukaryotic mRNA translation machinery
Helena Firczuk, Shichina Kannambath, Jürgen Pahle, Amy Claydon, Robert Beynon, John Duncan, Hans Westerhoff, Pedro Mendes and John EG McCarthy
Molecular Systems Biology. 9:635
Abstract:
Rate control analysis defines the in vivo control map governing yeast protein synthesis and generates an extensively parameterized digital model of the translation pathway. Among other non-intuitive outcomes, translation demonstrates a high degree of functional modularity and comprises a non-stoichiometric combination of proteins manifesting functional convergence on a shared maximal translation rate. In exponentially growing cells, polypeptide elongation (eEF1A, eEF2, and eEF3) exerts the strongest control. The two other strong control points are recruitment of mRNA and tRNAi to the 40S ribosomal subunit (eIF4F and eIF2) and termination (eRF1; Dbp5). In contrast, factors that are found to promote mRNA scanning efficiency on a longer than-average 5′untranslated region (eIF1, eIF1A, Ded1, eIF2B, eIF3, and eIF5) exceed the levels required for maximal control. This is expected to allow the cell to minimize scanning transition times, particularly for longer 5′UTRs. The analysis reveals these and other collective adaptations of control shared across the factors, as well as features that reflect functional modularity and system robustness. Remarkably, gene duplication is implicated in the fine control of cellular protein synthesis. (part 2 of 3)